Pathway figure: Before entering into this field, a short recall of the state of the art of the sterol biosynthesis is needed
Paper: Sterol Metabolism. Pierre Benveniste. Arabidopsis Book. 2002;1:e0004. PMC3243374, F2a

Caption: Before entering into this field, a short recall of the state of the art of the sterol biosynthesis is needed. Sterol biosynthesis is complex and involves at least 25 steps from isopentenyl diphosphate, the commited precursor of all isoprenoids, to end pathway sterols. The biosynthetic scheme of is common to most higher plants and also applies to Arabidopsis. From isopentenyl diphosphate to 2,3-oxidosqualene (OS) the biosynthetic pathway is the same in eukaryotes, however profound differences exist downstream of OS (). Whereas OS is cyclized to lanosterol in nonphotosynthetic eukaryotes, it is cyclized to cycloartenol, an isomer of lanosterol possessing a cyclopropane ring in place of the Δ8 double bond, in photosynthetic eukaryotes. However some exceptions to this rule will be discussed below. As end pathway plant sterols do not contain a cyclopropane ring, an enzyme capable of opening it exist in photosynthetic eukaryotes. A third difference consists in the presence in higher plant sterols (sitosterol, stigmasterol…) of an extra 24-ethyl group, resulting from two methylation steps situated between cycloartenol and end pathway sterols. Sterols from vertebrates are not alkylated at C-24, whereas sterols from most fungi possess only one methyl at C-24. Finally the passage from cycloartenol to end pathway sterols involves three demethylation steps at positions C4 and C14 of the sterol skeleton. The order and the position of these steps strongly differ in non photosynthetic and photosynthetic eukaryotes.
